TCF19 (transcription factor 19)
Homo sapiens, TRRUST v2

Content: regulatory links found by sentence-based text mining and checked by hand

Repressed targets (1):
- CCNE1 (cyclin E1): PMID 15051733
